Curated lipid reactions of one Homo sapiens enzyme (SwissLipids):

- 1,2-dihexadecanoyl-sn-glycero-3-phosphocholine + H2O => 1-hexadecanoyl-sn-glycero-3-phosphocholine + hexadecanoate + H+ [RHEA:41224]
- 1,2-dihexadecanoyl-sn-glycero-3-phosphocholine + H2O => H+ + hexadecanoate + 2-hexadecanoyl-sn-glycero-3-phosphocholine [RHEA:40488]
- 1-hexadecanoyl-2-(9Z-octadecenoyl)-sn-glycero-3-phosphocholine + H2O => 2-(9Z-octadecenoyl)-sn-glycero-3-phosphocholine + hexadecanoate + H+ [RHEA:38784]
- 1-hexadecanoyl-2-(9Z-octadecenoyl)-sn-glycero-3-phosphocholine + H2O => (9Z)-octadecenoate + H+ + 1-hexadecanoyl-sn-glycero-3-phosphocholine [RHEA:38780]
- 1-hexadecanoyl-2-(5Z,8Z,11Z,14Z-eicosatetraenoyl)-sn-glycero-3-phosphocholine + H2O => 1-hexadecanoyl-sn-glycero-3-phosphocholine + H+ + (5Z,8Z,11Z,14Z)-eicosatetraenoate [RHEA:40428]
- 1-hexadecanoyl-2-(5Z,8Z,11Z,14Z-eicosatetraenoyl)-sn-glycero-3-phosphocholine + H2O => 2-(5Z,8Z,11Z,14Z-eicosatetraenoyl)-sn-glycero-3-phosphocholine + hexadecanoate + H+ [RHEA:40572]
- H2O + 1-hexadecanoyl-2-(9Z,12Z-octadecadienoyl)-sn-glycero-3-phosphoethanolamine => 1-hexadecanoyl-sn-glycero-3-phosphoethanolamine + (9Z,12Z)-octadecadienoate + H+ [RHEA:40816]
- 1-hexadecanoyl-2-(9Z,12Z-octadecadienoyl)-sn-glycero-3-phosphoethanolamine + H2O => 2-(9Z,12Z-octadecadienoyl)-sn-glycero-3-phosphoethanolamine + H+ + hexadecanoate [RHEA:45165]
- 1-hexadecanoyl-2-(5Z,8Z,11Z,14Z-eicosatetraenoyl)-sn-glycero-3-phosphoethanolamine + H2O => H+ + (5Z,8Z,11Z,14Z)-eicosatetraenoate + 1-hexadecanoyl-sn-glycero-3-phosphoethanolamine [RHEA:40432]
- H2O + 1-hexadecanoyl-2-(5Z,8Z,11Z,14Z-eicosatetraenoyl)-sn-glycero-3-phosphoethanolamine => hexadecanoate + H+ + 2-(5Z,8Z,11Z,14Z-eicosatetraenoyl)-sn-glycero-3-phosphoethanolamine [RHEA:41349]
- 1 1-hexanoyl-2-acyl-sn-glycero-3-phosphocholine + 1 H2O => 1 H+ + 1 hexanoate + 1 2-acyl-sn-glycero-3-phosphocholine [RHEA:53497]
- 1 H2O + 1 1-hexanoyl-2-acyl-sn-glycero-3-phosphocholine => 1 H+ + 1 1-hexanoyl-sn-glycero-3-phosphocholine + 1 Fatty acids [RHEA:53501]
- 1 1,2-diheptadecanoyl-sn-glycero-3-phosphoethanolamine + 1 1-(9Z-octadecenoyl)-2-hexadecanoyl-sn-glycero-3-phosphocholine => 1 H+ + 1 N-hexadecanoyl-1,2-diheptadecanoyl-sn-glycero-3-phosphoethanolamine + 1 1-(9Z-octadecenoyl)-sn-glycero-3-phosphocholine [RHEA:53525]
- 1 1-(9Z-octadecenoyl)-2-hexadecanoyl-sn-glycero-3-phosphocholine + 1 1,2-diheptadecanoyl-sn-glycero-3-phosphoethanolamine => 1 N-(9Z-octadecenoyl)-1,2-diheptadecanoyl-sn-glycero-3-phosphoethanolamine + 1 H+ + 1 2-hexadecanoyl-sn-glycero-3-phosphocholine [RHEA:53529]
- 1 1,2-dihexanoyl-sn-glycero-3-phosphoethanolamine + 1 2-heptanoyl-sn-glycero-3-phosphocholine => 1 1-hexanoyl-2-heptanoyl-sn-glycero-3-phosphocholine + 1 hexanoyl-sn-glycero-3-phosphoethanolamine [RHEA:54545]
- 1 H2O + 1 1-hexadecanoyl-2-octadecanoyl-sn-glycero-3-phosphocholine => 1 octadecanoate + 1 H+ + 1 1-hexadecanoyl-sn-glycero-3-phosphocholine [RHEA:56433]
- 1 H2O + 1 1-hexadecanoyl-2-octadecanoyl-sn-glycero-3-phosphocholine => 1 2-octadecanoyl-sn-glycero-3-phosphocholine + 1 hexadecanoate + 1 H+ [RHEA:56437]
- 1 H2O + 1 1-octadecanoyl-2-hexadecanoyl-sn-glycero-3-phosphocholine => 1 H+ + 1 1-octadecanoyl-sn-glycero-3-phosphocholine + 1 hexadecanoate [RHEA:56441]
- 1 1-octadecanoyl-2-hexadecanoyl-sn-glycero-3-phosphocholine + 1 H2O => 1 2-hexadecanoyl-sn-glycero-3-phosphocholine + 1 H+ + 1 octadecanoate [RHEA:56445]
- H2O + 1-hexadecanoyl-2-(9Z,12Z-octadecadienoyl)-sn-glycero-3-phosphocholine => H+ + (9Z,12Z)-octadecadienoate + 1-hexadecanoyl-sn-glycero-3-phosphocholine [RHEA:40812]
- H2O + 1-hexadecanoyl-2-(9Z,12Z-octadecadienoyl)-sn-glycero-3-phosphocholine => 2-(9Z,12Z-octadecadienoyl)-sn-glycero-3-phosphocholine + hexadecanoate + H+ [RHEA:40972]
- 1 1,2-di-(9Z-octadecenoyl)-sn-glycero-3-phosphocholine + 1 H2O => 1 2-(9Z-octadecenoyl)-sn-glycero-3-phosphocholine + 1 H+ + 1 (9Z)-octadecenoate [RHEA:56449]
- H2O + 1,2-dihexadecanoyl-sn-glycero-3-phosphocholine => Lysophosphatidylcholine (16:0) + H+ + hexadecanoate [RHEA:41385]
- H2O + 1,2-di-(9Z-octadecenoyl)-sn-glycero-3-phosphocholine => (9Z)-octadecenoate + 1-(9Z-octadecenoyl)-sn-glycero-3-phosphocholine + H+ [RHEA:40924]

The entry described above is PLA2G16 (Phospholipase A and acyltransferase 3, P53816), Homo sapiens.